F7
Organism: Homo sapiens
Identifier: P08709
Protein name: Coagulation factor VII

Regulation collected from pathway and interaction resources:
1. F10 (Coagulation factor X) activates F7 [Cui2007, HPRD, SIGNOR, Wang; PMID 11560488, 12524220]
2. F3+F7 complex activates F7 [SIGNOR; PMID 12524220, 32665005]
3. F9 (Coagulation factor IX) activates F7 [Cui2007, HPRD, SIGNOR, Wang; PMID 2248955, 12524220]
4. GGCX (Vitamin K-dependent gamma-carboxylase) activates F7 [HPRD, SIGNOR; PMID 8647260, 31226734]
5. F2 (Prothrombin) activates F7 [SIGNOR; PMID 29880919]
6. HNF4A (Hepatocyte nuclear factor 4-alpha) acts on F7 [SPIKE; PMID 8978290]
7. HPN (Serine protease hepsin) activates F7 [HPRD, SIGNOR; PMID 7814421]
8. PROC (Vitamin K-dependent protein C) inhibits F7 [SIGNOR; PMID 29880919]
9. Signalling regulators without a cited paper, each inhibits F7: TFPI [Wang]
10. EPAS1 (Endothelial PAS domain-containing protein 1) induces transcription of F7 [ExTRI, HTRI, HTRIdb, DoRothEA confidence D; PMID 17018600, 22402494]
11. HNF4A (Hepatocyte nuclear factor 4-alpha) induces transcription of F7 [ExTRI, NTNU.Curated, PAZAR, DoRothEA confidence D; PMID 7559437, 8978290]
12. SP1 (Transcription factor Sp1) induces transcription of F7 [DoRothEA-A, ExTRI, HTRI, HTRIdb, TRRUST, DoRothEA confidence A; PMID 8618898, 9716591]
13. ATF4 (Cyclic AMP-dependent transcription factor ATF-4) induces transcription of F7 [ExTRI, ReMap, TRRUST, DoRothEA confidence B; PMID 22848420]
14. Small molecules without a cited paper, each acts on F7: 11625818, 124173720, 50905713, 56649450, 72950888 [CancerDrugsDB]
15. Cleavage at Arg212 by F9 [SIGNOR; PMID 12524220]; F3 [SIGNOR; PMID 12524220]; F7 [SIGNOR; PMID 12524220]; F10 [SIGNOR; PMID 12524220]; HPN [SIGNOR; PMID 7814421]
16. Binding partners, no direction known: F7 [HINT, HPRD, Lit-BM-17; PMID 10430872, 10544046, 10761907, 11470437, 12225752, 15504346, 15522303, 15607748, 15629154, 15632123, 15664864, 15913999, 16125385, 16213138, 16289811, 16412633, 16460932, 16487703, 16510984, 16621549, 16621574, 16757484, 17456045, 17505107, 18640965, 20045964, 23416003, 23478148, 23845220, 23927973, 24405333, 24900796, 25764119, 25881820, 26151189, 26694616, 27015008, 27612545, 28105277, 28460818, 31801825, 8598903, 9925787]

Intercellular roles and location: ecm regulator, extracellular, intracellular, receptor, secreted
SIGNOR pathways: Vitamin-K cycle